Automatic matches of the figure's words to Homo sapiens gene names (unchecked): KEAP1, NQO1, CAT, NOX4, PDK1, TNF, IL1B

Caption: ROS signaling pathways involved in wound healing and metastasis. Extracellular ROS activate intracellular signaling pathways. ① Nrf2 pathway. In unstressed conditions, Keap1 retains Nrf2 in the cytoplasm. When ROS are produced, Keap1 is oxidized and ubiquitinated thereby leading to its proteasomal degradation. Consequently, Nrf2 is free to translocate to the nucleus and binds to the anti-oxidant response elements (AREs). This binding inhibits NOX2 and pro-inflammatory cytokines transcription and enhances the anti-oxidant defense response expression. ② NF-κB pathway. In normal conditions, NF-κB is associated with IκB and retained in the cytoplasm. In the presence of ROS, IKK is activated and can phosphorylate IκB to induce its dissociation with NF-κB and its proteasomal degradation. Then, free NF-κB translocates to the nucleus, binds to NF-κB Response Elements (NREs) and induces target genes transcription leading to a global inflammatory response. ROS are able to directly act in the nucleus inhibiting NF-κB binding to the NREs. ③ HIF pathway. In homeostatic conditions, HIF-1α is hydroxylated by PHDs and targeted for proteasomal degradation. HIF-1α is also regulated by FIH, which blocks the interaction between HIF-1α transactivation domain and coactivators on HREs. During hypoxia or when ROS are produced, PHDs are inactivated which stabilizes HIF-1α and FIH is inhibited. HIF-1α then translocates into the nucleus where it binds to HIF Response Elements (HREs). Transcription of target genes is induced leading to hypoxic and angiogenic response. Nrf2, NF-κB and HIF pathways are closely interlinked. Nrf2 can inhibit IκB proteasomal degradation and NF-κB nuclear translocation, NF-κB pathway induces anti-oxidant response regulating iNOS and COX-2 transcription and HIF-1α expression is regulated by NF-κB.
Paper: Wound Healing versus Metastasis: Role of Oxidative Stress. Tatiana Lopez, et al. Biomedicines. 2022 Nov;10(11):2784. PMC9687595, F2
Pathway figure: Wound Healing versus Metastasis: Role of Oxidative Stress
